A KEGG reference pathway (all organisms)

[Reactions]
(S)-Limonene => (-)-trans-Carveol. Reaction R02468: (S)-Limonene + Oxygen + [Reduced NADPH---hemoprotein reductase] <=> (-)-trans-Carveol + [Oxidized NADPH---hemoprotein reductase] + H2O [EC 1.14.14.51]. Catalysed by (S)-limonene 6-monooxygenase (CYP71D18, K07381); limonene hydroxylase (K14732).
(-)-trans-Carveol => (-)-Carvone. Reaction R03114: (-)-trans-Carveol + NADP+ <=> (-)-Carvone + NADPH + H+ [EC 1.1.1.243]. Catalysed by (-)-trans-carveol dehydrogenase (K14730); limonene hydroxylase (K14732).
(-)-Carvone => (1R,4R)-Dihydrocarvone. Reaction R06373: (-)-Carvone + Reduced acceptor <=> (1R,4R)-Dihydrocarvone + Acceptor [EC 1.3.99.25]. Enzyme: carvone reductase.
Reaction R06380: (1R,4R)-Dihydrocarvone <=> (1S,4R)-Iso-dihydrocarvone.
(1S,4R)-Iso-dihydrocarvone => (3S,6R)-6-Isopropenyl-3-methyl-2-oxo-oxepanone. Reaction R06388: (1S,4R)-Iso-dihydrocarvone + NADPH + Oxygen + H+ <=> (3S,6R)-6-Isopropenyl-3-methyl-2-oxo-oxepanone + NADP+ + H2O [EC 1.14.13.105]. Enzyme: monocyclic monoterpene ketone monooxygenase.
(3S,6R)-6-Isopropenyl-3-methyl-2-oxo-oxepanone => (5R)-6-Hydroxy-5-isopropenyl-2-methylhexanoate. Reaction R06391: (3S,6R)-6-Isopropenyl-3-methyl-2-oxo-oxepanone + H2O <=> (5R)-6-Hydroxy-5-isopropenyl-2-methylhexanoate [EC 3.1.1.83]. Catalysed by epsilon-lactone hydrolase (mlhB, chnC, K14731).
(1R,4R)-Dihydrocarvone => (4R,7R)-4-Isopropenyl-7-methyl-2-oxo-oxepanone. Reaction R06386: (1R,4R)-Dihydrocarvone + NADPH + Oxygen + H+ <=> (4R,7R)-4-Isopropenyl-7-methyl-2-oxo-oxepanone + NADP+ + H2O [EC 1.14.13.105]. Enzyme: monocyclic monoterpene ketone monooxygenase.
(4R,7R)-4-Isopropenyl-7-methyl-2-oxo-oxepanone => (3R)-6-Hydroxy-3-isopropenyl-heptanoate. Reaction R06390: (4R,7R)-4-Isopropenyl-7-methyl-2-oxo-oxepanone + H2O <=> (3R)-6-Hydroxy-3-isopropenyl-heptanoate [EC 3.1.1.83]. Catalysed by epsilon-lactone hydrolase (mlhB, chnC, K14731).
Reaction R06394: (3R)-6-Hydroxy-3-isopropenyl-heptanoate <=> (3R)-3-Isopropenyl-6-oxoheptanoate.
(3R)-3-Isopropenyl-6-oxoheptanoate => (3R)-3-Isopropenyl-6-oxoheptanoyl-CoA. Reaction R06396: (3R)-3-Isopropenyl-6-oxoheptanoate + CoA + ATP <=> (3R)-3-Isopropenyl-6-oxoheptanoyl-CoA + H2O + ADP + Orthophosphate [EC 6.2.1.-].
(3R)-3-Isopropenyl-6-oxoheptanoate => (3R)-3-Isopropenyl-6-oxoheptanoyl-CoA. Reaction R06515: (3R)-3-Isopropenyl-6-oxoheptanoate + CoA + ATP <=> (3R)-3-Isopropenyl-6-oxoheptanoyl-CoA + H2O + AMP + Diphosphate [EC 6.2.1.-].
(S)-Limonene => (-)-Perillyl alcohol. Reaction R02470: (S)-Limonene + [Reduced NADPH---hemoprotein reductase] + Oxygen <=> (-)-Perillyl alcohol + [Oxidized NADPH---hemoprotein reductase] + H2O [EC 1.14.14.52]. Catalysed by (S)-limonene 7-monooxygenase (K07382); limonene hydroxylase (K14732).
(-)-Perillyl alcohol => Perillyl aldehyde. Reaction R03945: (-)-Perillyl alcohol + NAD+ <=> Perillyl aldehyde + NADH + H+ [EC 1.1.1.144]. Catalysed by limonene hydroxylase (K14732).
Perillyl aldehyde => Perillic acid. Reaction R06366: Perillyl aldehyde + H2O + NAD+ <=> Perillic acid + NADH + H+ [EC 1.2.1.3]. Catalysed by aldehyde dehydrogenase (NAD+) (ALDH, K00128). Genes: human ALDH2, ALDH1B1, ALDH3A2; budding yeast ALD5, HFD1, ALD3, ALD2, ALD4, ALD6; Arabidopsis ALDH2B7, ALDH3H1, ALDH2B4, ALDH22A1, ALDH3I1, ALDH3F1.
Perillic acid => Perillyl-CoA. Reaction R06367: Perillic acid + CoA + ATP <=> Perillyl-CoA + H2O + ADP + Orthophosphate [EC 6.2.1.-].
Perillyl-CoA => 2-Hydroxy-4-isopropenylcyclohexane-1-carboxyl-CoA. Reaction R06369: Perillyl-CoA + H2O <=> 2-Hydroxy-4-isopropenylcyclohexane-1-carboxyl-CoA [EC 4.2.1.-].
2-Hydroxy-4-isopropenylcyclohexane-1-carboxyl-CoA => 4-Isopropenyl-2-oxy-cyclohexanecarboxyl-CoA. Reaction R06370: 2-Hydroxy-4-isopropenylcyclohexane-1-carboxyl-CoA + Acceptor <=> 4-Isopropenyl-2-oxy-cyclohexanecarboxyl-CoA + Reduced acceptor [EC 1.1.-.-].
4-Isopropenyl-2-oxy-cyclohexanecarboxyl-CoA => 3-Isopropenylpimelyl-CoA. Reaction R06371: 4-Isopropenyl-2-oxy-cyclohexanecarboxyl-CoA + H2O <=> 3-Isopropenylpimelyl-CoA [EC 3.7.1.-].
Perillic acid => Perillyl-CoA. Reaction R06368: Perillic acid + CoA + ATP <=> Perillyl-CoA + H2O + AMP + Diphosphate [EC 6.2.1.-].
(R)-Limonene => (+)-trans-Carveol. Reaction R06119: (R)-Limonene + [Reduced NADPH---hemoprotein reductase] + Oxygen <=> (+)-trans-Carveol + [Oxidized NADPH---hemoprotein reductase] + H2O [EC 1.14.14.53]. Enzyme: (R)-limonene 6-monooxygenase.
(+)-trans-Carveol => (+)-(S)-Carvone. Reaction R06117: (+)-trans-Carveol + NAD+ <=> (+)-(S)-Carvone + NADH + H+ [EC 1.1.1.275]. Enzyme: (+)-trans-carveol dehydrogenase.
(+)-(S)-Carvone => (1R,4S)-Iso-dihydrocarvone. Reaction R06372: (+)-(S)-Carvone + Reduced acceptor <=> (1R,4S)-Iso-dihydrocarvone + Acceptor [EC 1.3.99.25]. Enzyme: carvone reductase.
Reaction R06381: (1R,4S)-Iso-dihydrocarvone <=> (1S,4S)-Dihydrocarvone.
(1S,4S)-Dihydrocarvone => (3S,6S)-6-Isopropenyl-3-methyl-2-oxo-oxepanone. Reaction R06389: (1S,4S)-Dihydrocarvone + NADPH + Oxygen + H+ <=> (3S,6S)-6-Isopropenyl-3-methyl-2-oxo-oxepanone + NADP+ + H2O [EC 1.14.13.105]. Enzyme: monocyclic monoterpene ketone monooxygenase.
(3S,6S)-6-Isopropenyl-3-methyl-2-oxo-oxepanone => (5S)-6-Hydroxy-5-isopropenyl-2-methylhexanoate. Reaction R06393: (3S,6S)-6-Isopropenyl-3-methyl-2-oxo-oxepanone + H2O <=> (5S)-6-Hydroxy-5-isopropenyl-2-methylhexanoate [EC 3.1.1.83]. Catalysed by epsilon-lactone hydrolase (mlhB, chnC, K14731).
(1R,4S)-Iso-dihydrocarvone => (4S,7R)-4-Isopropenyl-7-methyl-2-oxo-oxepanone. Reaction R06387: (1R,4S)-Iso-dihydrocarvone + NADPH + Oxygen + H+ <=> (4S,7R)-4-Isopropenyl-7-methyl-2-oxo-oxepanone + NADP+ + H2O [EC 1.14.13.105]. Enzyme: monocyclic monoterpene ketone monooxygenase.
(4S,7R)-4-Isopropenyl-7-methyl-2-oxo-oxepanone => (3S)-6-Hydroxy-3-isopropenyl-heptanoate. Reaction R06392: (4S,7R)-4-Isopropenyl-7-methyl-2-oxo-oxepanone + H2O <=> (3S)-6-Hydroxy-3-isopropenyl-heptanoate [EC 3.1.1.83]. Catalysed by epsilon-lactone hydrolase (mlhB, chnC, K14731).
Reaction R06395: (3S)-6-Hydroxy-3-isopropenyl-heptanoate <=> (3S)-3-Isopropenyl-6-oxoheptanoate.
Reaction R06397: (3S)-3-Isopropenyl-6-oxoheptanoate <=> (3S)-3-Isopropenyl-6-oxoheptanoyl-CoA [EC 6.2.1.-].
Reaction R06374: (4R,6R)-cis-Carveol <=> (-)-Carvone.
Reaction R06375: (4S,6S)-cis-Carveol <=> (+)-(S)-Carvone.
(1R,2R,4R)-Dihydrocarveol => (1R,4R)-Dihydrocarvone. Reaction R06376: (1R,2R,4R)-Dihydrocarveol + NAD+ <=> (1R,4R)-Dihydrocarvone + NADH + H+ [EC 1.1.1.296]. Enzyme: dihydrocarveol dehydrogenase.
(1R,2R,4S)-Iso-dihydrocarveol => (1R,4S)-Iso-dihydrocarvone. Reaction R06377: (1R,2R,4S)-Iso-dihydrocarveol + NAD+ <=> (1R,4S)-Iso-dihydrocarvone + NADH + H+ [EC 1.1.1.296]. Enzyme: dihydrocarveol dehydrogenase.
(1R,2S,4R)-Neo-dihydrocarveol => (1R,4R)-Dihydrocarvone. Reaction R06378: (1R,2S,4R)-Neo-dihydrocarveol + NAD+ <=> (1R,4R)-Dihydrocarvone + NADH + H+ [EC 1.1.1.296]. Enzyme: dihydrocarveol dehydrogenase.
(1R,2S,4S)-Neoiso-dihydrocarveol => (1R,4S)-Iso-dihydrocarvone. Reaction R06379: (1R,2S,4S)-Neoiso-dihydrocarveol + NAD+ <=> (1R,4S)-Iso-dihydrocarvone + NADH + H+ [EC 1.1.1.296]. Enzyme: dihydrocarveol dehydrogenase.
(1S,2S,4R)-Iso-dihydrocarveol => (1S,4R)-Iso-dihydrocarvone. Reaction R06382: (1S,2S,4R)-Iso-dihydrocarveol + NAD+ <=> (1S,4R)-Iso-dihydrocarvone + NADH + H+ [EC 1.1.1.296]. Enzyme: dihydrocarveol dehydrogenase.
(1S,2S,4S)-Dihydrocarveol => (1S,4S)-Dihydrocarvone. Reaction R06383: (1S,2S,4S)-Dihydrocarveol + NAD+ <=> (1S,4S)-Dihydrocarvone + NADH + H+ [EC 1.1.1.296]. Enzyme: dihydrocarveol dehydrogenase.
(1S,2R,4R)-Neoiso-dihydrocarveol => (1S,4R)-Iso-dihydrocarvone. Reaction R06384: (1S,2R,4R)-Neoiso-dihydrocarveol + NAD+ <=> (1S,4R)-Iso-dihydrocarvone + NADH + H+ [EC 1.1.1.296]. Enzyme: dihydrocarveol dehydrogenase.
(1S,2R,4S)-Neo-dihydrocarveol => (1S,4S)-Dihydrocarvone. Reaction R06385: (1S,2R,4S)-Neo-dihydrocarveol + NAD+ <=> (1S,4S)-Dihydrocarvone + NADH + H+ [EC 1.1.1.296]. Enzyme: dihydrocarveol dehydrogenase.
(R)-Limonene => Limonene-1,2-epoxide. Reaction R06398: (R)-Limonene + NADH + Oxygen + H+ <=> Limonene-1,2-epoxide + NAD+ + H2O [EC 1.14.13.107]. Catalysed by limonene 1,2-monooxygenase (limB, K14733).
Limonene-1,2-epoxide => Limonene-1,2-diol. Reaction R05784: Limonene-1,2-epoxide + H2O <=> Limonene-1,2-diol [EC 3.3.2.8]. Catalysed by limonene-1,2-epoxide hydrolase (K10533).
Limonene-1,2-diol => (1S,4R)-1-Hydroxy-2-oxolimonene. Reaction R06399: Limonene-1,2-diol + NAD+ <=> (1S,4R)-1-Hydroxy-2-oxolimonene + NADH + H+ [EC 1.1.1.297]. Enzyme: limonene-1,2-diol dehydrogenase.
(1S,4R)-1-Hydroxy-2-oxolimonene => (4R)-7-Hydroxy-4-isopropenyl-7-methyl-2-oxo-oxepanone. Reaction R06400: (1S,4R)-1-Hydroxy-2-oxolimonene + NADPH + Oxygen + H+ <=> (4R)-7-Hydroxy-4-isopropenyl-7-methyl-2-oxo-oxepanone + NADP+ + H2O [EC 1.14.13.105]. Enzyme: monocyclic monoterpene ketone monooxygenase.
Reaction R09392: (4R)-7-Hydroxy-4-isopropenyl-7-methyl-2-oxo-oxepanone <=> (3R)-3-Isopropenyl-6-oxoheptanoate [EC 1.14.13.105]. Enzyme: monocyclic monoterpene ketone monooxygenase.
(S)-Limonene => (4S)-Limonene-1,2-epoxide. Reaction R09385: (S)-Limonene + NADH + H+ + Oxygen <=> (4S)-Limonene-1,2-epoxide + NAD+ + H2O [EC 1.14.13.107]. Catalysed by limonene 1,2-monooxygenase (limB, K14733).
(4S)-Limonene-1,2-epoxide => (1R,2R,4S)-Limonene-1,2-diol. Reaction R09387: (4S)-Limonene-1,2-epoxide + H2O <=> (1R,2R,4S)-Limonene-1,2-diol [EC 3.3.2.8]. Catalysed by limonene-1,2-epoxide hydrolase (K10533).
(1R,2R,4S)-Limonene-1,2-diol => (1R,4S)-1-Hydroxy-2-oxolimonene. Reaction R09388: (1R,2R,4S)-Limonene-1,2-diol + NAD+ <=> (1R,4S)-1-Hydroxy-2-oxolimonene + NADH + H+ [EC 1.1.1.297]. Enzyme: limonene-1,2-diol dehydrogenase.
(1R,4S)-1-Hydroxy-2-oxolimonene => (4S)-7-Hydroxy-4-isopropenyl-7-methyl-2-oxo-oxepanone. Reaction R09390: (1R,4S)-1-Hydroxy-2-oxolimonene + NADPH + Oxygen + H+ <=> (4S)-7-Hydroxy-4-isopropenyl-7-methyl-2-oxo-oxepanone + NADP+ + H2O [EC 1.14.13.105]. Enzyme: monocyclic monoterpene ketone monooxygenase.
Reaction R09391: (4S)-7-Hydroxy-4-isopropenyl-7-methyl-2-oxo-oxepanone <=> (3S)-3-Isopropenyl-6-oxoheptanoate [EC 1.14.13.105]. Enzyme: monocyclic monoterpene ketone monooxygenase.
(S)-Limonene => (4S)-Limonene-1,2-epoxide. Reaction R09389: (S)-Limonene + NADPH + Oxygen + H+ <=> (4S)-Limonene-1,2-epoxide + NADP+ + H2O [EC 1.14.13.107]. Catalysed by limonene 1,2-monooxygenase (limB, K14733).
(R)-Limonene => Limonene-1,2-epoxide. Reaction R09393: (R)-Limonene + NADPH + Oxygen + H+ <=> Limonene-1,2-epoxide + NADP+ + H2O [EC 1.14.13.107]. Catalysed by limonene 1,2-monooxygenase (limB, K14733).

The pathway described above: Limonene and pinene degradation
KEGG reference pathway map00903
Class: Metabolism > Metabolism of terpenoids and polyketides

[Related pathways]
Monoterpenoid biosynthesis (map00902)

[Cross-references]
GO: 0046251

[References]
van der Werf MJ et al. Rhodococcus erythropolis DCL14 contains a novel degradation pathway for limonene. Appl Environ Microbiol 65:2092-102 (1999) doi:10.1128/AEM.65.5.2092-2102.1999
van der Werf MJ and Boot AM. Metabolism of carveol and dihydrocarveol in Rhodococcus erythropolis DCL14. Microbiology 146 ( Pt 5):1129-41 (2000) doi:10.1099/00221287-146-5-1129
PubMed ids linked to this entry: 10224006, 10832640
